Reaction: ATP + Dihydroxyacetone <-> Glycerone phosphate + ADP (SABIO-RK)

Citrobacter freundii: glycerone kinase (EC 2.7.1.29).
  Dihydroxyacetone + ATP => Glycerone phosphate + ADP; pH 7.5, 30 °C; concentration(ATP) 0.001 M, concentration(Dihydroxyacetone) 0 to 0.001 M, concentration(unknown compound) 3.3e-08 M, kcat 17.5 s^-1
Citrobacter freundii: glycerone kinase (EC 2.7.1.29), dhaK (P45510). Source: Phosphoenolpyruvate- and ATP-dependent dihydroxyacetone kinases: covalent substrate-binding and kinetic mechanism (PMID 15476397).
  ATP + Dihydroxyacetone => Glycerone phosphate + ADP; pH 7.5, 30 °C; concentration(unknown compound) 3.3e-08 M, Km(ATP) 0.0001 M, concentration(ATP) 0 to 0.001 M
  ATP + Dihydroxyacetone => Glycerone phosphate + ADP; inhibited by Glyceraldehyde; IC50(Glyceraldehyde) 0.0011 M, concentration(Dihydroxyacetone) 0.0001 M, concentration(Glyceraldehyde) 0 to 5e-06 M, concentration(Enzyme) 1.7e-07 M
Citrobacter freundii: glycerone kinase (EC 2.7.1.29), dhaK (P45510). Source: Biochemical and molecular characterization of the oxidative branch of glycerol utilization by Citrobacter freundii (PMID 7635824).
  Dihydroxyacetone + ATP => ADP + Glycerone phosphate; rate law Michaelis-Menten; recombinant; pH 7, 30 °C; Km(Dihydroxyacetone) 3e-05 M, concentration(Dihydroxyacetone) 0 to 0.001 M, concentration(ATP) 0.001 M
  Dihydroxyacetone + ATP => ADP + Glycerone phosphate; rate law Michaelis-Menten; recombinant; pH 7, 30 °C; Km(ATP) 7e-05 M, concentration(ATP) 0 to 0.001 M, concentration(Dihydroxyacetone) 0.001 M
Enterococcus faecalis: glycerone kinase (EC 2.7.1.29). Source: Stimulation of dihydroxyacetone and glycerol kinase activity in Streptococcus faecalis by phosphoenolpyruvate-dependent phosphorylation catalyzed by enzyme I and HPr of the phosphotransferase system (PMID 3011747).
  Dihydroxyacetone + ATP => ADP + Glycerone phosphate; pH 7.5, 25 °C; Km(Dihydroxyacetone) 0.00045 M, concentration(ATP) 0.0015 M, concentration(Dihydroxyacetone) 0.0015 M, Km(ATP) 0.0007 M
  ATP + Dihydroxyacetone => Glycerone phosphate + ADP; inhibited by Fructose 1,6-bisphosphate; rate law Noncompetitive inhibition; pH 7.5, 25 °C; Ki(Fructose 1,6-bisphosphate) 0.007 M
Klebsiella pneumoniae: glycerone kinase (EC 2.7.1.29). Source: Purification and properties of dihydroxyacetone kinase from Klebsiella pneumoniae (PMID 6090436).
  ATP + Dihydroxyacetone => Glycerone phosphate + ADP; rate law Michaelis-Menten; pH 7, 30 °C; concentration(Dihydroxyacetone) 0 to 0.001 M, kcat 9.167 s^-1, concentration(ATP) 0.001 M, Km(Dihydroxyacetone) 4e-06 to 5e-06 M
  ATP + Dihydroxyacetone => ADP + Glycerone phosphate; rate law Biphasic; pH 7, 30 °C; Km(ATP) 2.5e-05 to 3.5e-05 M, Km(ATP) 0.0002 to 0.0003 M, concentration(ATP) 0 to 0.001 M, concentration(Dihydroxyacetone) 0.001 M, kcat 9.167 s^-1
  Dihydroxyacetone + ATP => Glycerone phosphate + ADP; rate law Biphasic; pH 7, 30 °C; concentration(Dihydroxyacetone) 0.001 M, kcat 9.167 s^-1, concentration(ATP) 0 to 0.001 M, Km(ATP) 0.0002 to 0.0003 M, Km(ATP) 2.5e-05 to 3.5e-05 M
Pectobacterium atrosepticum: L-erythrulose 1-kinase (EC 2.7.1.209), lerK (Q6D8V6). Source: Functional assignment of multiple catabolic pathways for D-apiose (PMID 29867142).
  ATP + Dihydroxyacetone => Glycerone phosphate + ADP; rate law Michaelis-Menten; recombinant; 25 °C; concentration(ATP) 0.0025 M, Km(Dihydroxyacetone) 1.5e-05 ± 5e-06 M, kcat 1.34 ± 0.08 s^-1, kcat/Km(Dihydroxyacetone) 9e+04 M^-1 s^-1